ethionamide activation (MetaCyc pathway; reactions matched in BKMS-react)

1. ethionamide + NADPH + H+ + O2 = ethionamide S-oxide + NADP+ + H2O
   enzyme:  (EC 1.14.13); trimethylamine monooxygenase (EC 1.14.13.148) [Homo sapiens FMO1, FMO3; Mus musculus Fmo1, Fmo3]; flavin-containing monooxygenase (EC 1.14.13.8) [Homo sapiens FMO1, FMO3, FMO5; Mus musculus Fmo1, Fmo3, Fmo5]; phenylacetone monooxygenase (EC 1.14.13.92)
   note: natural substrates
   ids: MetaCyc RXN-18711; SABIO-RK 8081; BRENDA BS407212
2. ethionamide S-oxide + NADPH + dioxygen + H+ = (2-ethylpyridin-4-yl)(imino)methanesulfinate + NADP+ + H2O
   enzyme:  (EC 1.14.13)
   note: natural substrates
   ids: MetaCyc RXN-18712
3. (2-ethylpyridin-4-yl)(imino)methanesulfinate + NADPH + dioxygen + H+ = 2-ethyl-4-amidopyridine + sulfur dioxide + NADP+ + H2O
   enzyme:  (EC 1.14.13)
   note: natural substrates
   ids: MetaCyc RXN-18713
4. 2-ethyl-4-amidopyridine + NAD+ = ETH-NAD-imine adduct + H2O
   enzyme: no enzyme assigned
   note: natural substrates
   ids: MetaCyc RXN-18714
5. ETH-NAD-imine adduct + H2O + H+ = ETH-NAD adduct + ammonium
   enzyme: no enzyme assigned
   note: natural substrates
   ids: MetaCyc RXN-18715
Gene names in square brackets are Swiss-Prot proteins with that EC number.